Candidate Homo sapiens genes, from OCR of the figure and alias matching: AR, CYP19A1, COMT

Caption: Estrogen biosynthesis and metabolism in breast tissue. In breast tissue, estrogens come directly from ovaries or they are synthesized from androgens secreted by the adrenals. (1) The first metabolic pathway of estrogen involves the transformation of estradiol (E2) to estrone (E1) by 17β-hydroxysteroid dehydrogenase (17βHSD) and its subsequent conjugation to estrone sulfate (E1S) by estrogen sulfotransferase. (2) Both E2 and E1 can be oxidized by the action of different cytochromes P450 (CYPs) to generate 2- and 4-hydroxy-catecholestrogen (OHCE). (3) These metabolites can be further methoxylated by catechol-O-methyltransferase (COMT). (4) UDP-glucuronosyltransferases (UGTs) are able to conjugate parent estrogens E2 and E1, as well as there derivatives 2/4-OHCE and 2/4-methoxy-catecholestrogen (MeOCE). The resulting estrogen glucuronides are devoid of biologic activities. AR, androgen receptor; 3β-HSD, 3β-hydroxysteroid dehydrogenase; CYP19, aromatase; Δ5-diol, androstenediol; DHT, dihydrotestosterone; ER, estrogen receptor; MeO, methoxy; OH, hydroxy; testo, testosterone.
Paper: Metabolic inactivation of estrogens in breast tissue by UDP-glucuronosyltransferase enzymes: an overview. Chantal Guillemette, et al. Breast Cancer Res. 2004;6(6):246-254. PMC1064083, F1
Pathway figure: Estrogen biosynthesis and metabolism in breast tissue
